Candidate Homo sapiens genes, from OCR of the figure and alias matching: TLR3, TLR9, CGAS, TLR7, MYD88, MAVS

Caption: Innate immune recognition of nucleic acid nanoparticles (NANPs) is mediated by pattern recognition receptors (PRRs) that discriminate between self and non-self nucleic acids. The initial detection occurs through Toll-like receptors (TLRs), which sense pathogen-associated nucleic acid motifs within endosomal compartments. In the cytosol, RNA species are recognized by RIG-I-like receptors (RLRs), including RIG-I and MDA5, while cytosolic DNA is detected by DNA-sensing systems, such as the cGAS-cGAMP-STING pathway
Paper: Nucleic Acid
Nanoparticles Redefine Traditional Regulatory
Terminology: The Blurred Line between Active Pharmaceutical Ingredients
and Excipients. Seraphim Kozlov, et al. ACS Nano Med. 2025 Nov 14;1(1). PMC12865920, F3
Pathway figure: Innate immune recognition of nucleic acid nanoparticles (NANPs) is mediated by pattern recognition receptors (PRRs) that discriminate between self and non-self nucleic acids
